Type: protein
Organism: Homo sapiens

Curated causal relations that act on it:
GATA6 (Transcription factor GATA-6) increases the expression of [this protein] by transcriptional regulation (indirect).
  Evidence (PMID 19666519): Genes encoding the neurovascular guiding molecule semaphorin 3C ([this protein]) and its receptor plexin A2 (PLXNA2) appear to be regulated directly by GATA6, and both GATA6 mutant proteins failed to transactivate these genes.

Regulated entity: SEMA3C
Identifier: Q99985
Protein name: Semaphorin-3C